Relations of Homo sapiens ENPP3 in HumanCyc, through Pathway Commons
The pairs below are inferred automatically from reactions and complexes. Any citations are for those, not for the pair itself.

ENPP3 catalyses a step that follows the step catalysed by CA1; CA10; CA11; CA13; CA3; CA4; CA5A; CA5B; CA5BP1; CA6; CA7; CA8; CA9; CAT [PMID 10666617, 12872997]; NAXD [PMID 21994945]; NME1 [PMID 9344668, 9924799, 10524196, 11342463]; NME2 [PMID 9344668, 9924799, 10524196, 11342463]; NME2P1 [PMID 9344668, 10524196, 11342463]; NME3 [PMID 9344668, 10524196, 11342463]; NME4 [PMID 9344668, 10524196, 11342463]; NME5 [PMID 9344668, 10524196, 11342463]; NME6 [PMID 9344668, 10524196, 11342463]; NME7 [PMID 9344668, 10524196, 11342463]; NNT [PMID 1067423]; NOCT [PMID 31147539].
ENPP3 catalyses a step that precedes the step catalysed by AK1; AK2; AK3; AK4; AK5 [PMID 10215863]; AK7; AK8; AMPD1; AMPD2 [PMID 7646062, 15646034]; AMPD3; NT5C1A [PMID 8967393, 11133996]; NT5C1B; NT5C2; NT5C3A; NT5E.
ENPP3 controls consumption of NADH(2-); nucleoside 5'-triphoshate [PMID 9344668, 10524196, 11342463]; water.
ENPP3 controls production of NMNH(2-); adenosine 5'-monophosphate(2-); mononucleotide [PMID 9344668, 10524196, 11342463].